A drug group

## Class
Cardiovascular agent
DG01712  Antiplatelet agent
DG01950  Antithrombotic agent
DG01712  Antiplatelet agent
Anti-inflammatory
DG01909  Anti-inflammatory drug, salicylic acid derivatives
DG01504  Nonsteroidal anti-inflammatory drug (NSAID)
DG01909  Anti-inflammatory drug, salicylic acid derivatives

This drug group is Acetylsalicylic acid.
KEGG drug group DG00015

## Members
D00109  Aspirin (JP18/USP); Aspalon (JAN)  <JP>
D05181  Aspirin aluminum (JP18)
D07579  Aspirin calcium salt
D07580  Aspirin DL-lysine (JAN)
D07581  Aspirin magnesium salt
D07582  Aspirin sodium

## Comment
ATC code: A01AD05 B01AC06 N02BA01
